# prolycopene isomerase
KEGG ortholog K09835
Symbol: crtISO, crtH
EC: 5.2.1.13

Reactions catalysed
7,9,7',9'-tetracis-Lycopene <=> Lycopene (R07512)

Pathways
Carotenoid biosynthesis (map00906)
Metabolic pathways (map01100)
Biosynthesis of secondary metabolites (map01110)

Modules
Lycopene biosynthesis, geranylgeranyl-PP => lycopene (M00097)

Functional classification
Enzymes > 5. Isomerases > 5.2  cis-trans-Isomerases > 5.2.1  cis-trans Isomerases (only sub-subclass identified to date) > 5.2.1.13  prolycopene isomerase

Genes in model organisms
Arabidopsis thaliana (thale cress): CRTISO
Oryza sativa japonica (Japanese rice): 4350758
Synechocystis sp. PCC 6803: sll0033

Cross-references
COG: COG1233
GO: 0046608

References
Masamoto K et al. Identification of a gene required for cis-to-trans carotene isomerization in carotenogenesis of the cyanobacterium Synechocystis sp. PCC 6803. Plant Cell Physiol 42:1398-402 (2001) doi:10.1093/pcp/pce167
Breitenbach J et al. Gene sll0033 from Synechocystis 6803 encodes a carotene isomerase involved in the biosynthesis of all-E lycopene. Z Naturforsch [C] 56:915-7 (2001) doi:10.1515/znc-2001-9-1041
Park H et al. Identification of the carotenoid isomerase provides insight into carotenoid biosynthesis, prolamellar body formation, and photomorphogenesis. Plant Cell 14:321-32 (2002) doi:10.1105/tpc.010302
